MNXR195209: methylenetetrahydrofolate reductase [NAD(P)H]

Reaction: NADH + oxidized MTHFR = reduced MTHFR + NAD(+)
Not balanced or not checked.
EC numbers: 1.5.1.20 (methylenetetrahydrofolate reductase [NAD(P)H])

The same reaction in each source database:
- SABIO-RK 15828: NADH + oxidized MTHFR = NAD+ + reduced MTHFR
